Reaction: (11E,13E)-icosa-11,13-dienoate + NADPH = Eicosanal + NADP(+) + H2O
Not balanced or not checked.

The same reaction in each source database:
- ModelSEED: H2O + NADP + eicosanal = NADPH + 6 H+ + 11E, 13E-eicosadienoate

Names: aldehyde dehydrogenase [NAD(P)+]; ALDEHYDE-DEHYDROGENASE-NADORNOP+-RXN.c.metaexp.CPD-7882_CPD-9842_NADP_NADPH; ALDH; aldehyde:NAD(P)+ oxidoreductase; aldehyde dehydrogenase [NAD(P)(+)]
EC numbers: 1.2.1.5 (aldehyde dehydrogenase [NAD(P)(+)])
Source identifiers: ModelSEED rxn36550
MetaNetX MNXR181862
